Pathway figure: Targeting hepatic sulfane sulfur/hydrogen sulfide signaling pathway with Alpha-lipoic acid to prevent diabetes-induced liver injury via upregulating hepatic CSE/3-MST expression
Paper: Targeting hepatic sulfane sulfur/hydrogen sulfide signaling pathway with α-lipoic acid to prevent diabetes-induced liver injury via upregulating hepatic CSE/3-MST expression. George J. Dugbartey, et al. Diabetol Metab Syndr. 2022;14:148. PMC9558364, F1

Caption: The rat model of type 2 diabetes mellitus (T2DM)-induced liver injury. Following 12 h of fasting, fasting blood glucose (FBG) was measured and T2DM was induced by nicotinamide (NIC; 110 mg/kg) and streptozotocin (STZ; 55 mg/kg) administration. T2DM was confirmed on day 3 after its induction. Diabetic rats received either oral administration of alpha-lipoic acid (T2DM + ALA; 60 mg/kg/day) or intraperitoneal injection of DL-propargylglycine (T2DM + PPG; 40 mg/kg/day) for 6 weeks. Untreated diabetic and non-diabetic rats received distilled water orally and served as diabetic (T2DM) and healthy control (HC) groups respectively. The rats were sacrificed after 6 weeks and samples were collected for analysis
